Organism: Corynebacterium urealyticum DSM 7109
Source: RegPrecise 3
Regulator type: Transcription factor
Size: 6 genes in 2 operons
Method: comparative genomics reconstruction; positions are relative to the first gene's start codon

Regulated operons:
- lp_2742-lp_2743-lp_2744. Site: TATGGTTGGTTACACAAGTAACTAACCGAC at -124 (score 6.8). Genes: lp_2742 (cur_0107): Transcriptional regulator, GntR family; lp_2743 (cur_0108): ABC-type multidrug transport system, ATPase component; lp_2744 (cur_0109): ABC-type multidrug transport system, permease component.
- lp_2742-lp_2743-lp_2744. Site: TTAGGTTTATGACCTACATGGTAAACCCCA at -17 (score 3.5). Genes: lp_2742 (cur_1282): Transcriptional regulator, GntR family; lp_2743 (cur_1281): ABC-type multidrug transport system, ATPase component; lp_2744 (cur_1280): ABC-type multidrug transport system, permease component.

Regulon: Cg3261 regulon
Biological process: Multidrug resistance; Multidrug efflux
Regulator family: GntR/Others
Regulator locus tag: cur_0107, cur_1282
Regulog: Cg3261 - Corynebacteriaceae
